MNXR160149: Octadecanoyl acyl carrier proteinmalonyl CoA C acyltransferase

Reaction: Trans Octadec 2 enoyl acyl carrier protein (MNXM1091737) + NADH (MNXM10) = Octadecanoyl acyl carrier protein (MNXM1093471) + NAD(+) (MNXM8)
Not balanced or not checked.
Compounds:
- Trans Octadec 2 enoyl acyl carrier protein (MNXM1091737; biggM:2tocdacp)
- NADH (MNXM10; chebi:57945), C21H27N7O14P2, charge -2, SMILES NC(=O)C1=CN([C@@H]2O[C@H](COP(=O)([O-])OP(=O)([O-])OC[C@H]3O[C@@H](N4C=NC5=C4N=CN=C5N)[C@H](O)[C@@H]3O)[C@@H](O)[C@H]2O)C=CC1
- Octadecanoyl acyl carrier protein (MNXM1093471; biggM:ocdacp)
- NAD(+) (MNXM8; chebi:57540), C21H26N7O14P2, charge -1, SMILES NC(=O)C1=CC=C[N+]([C@@H]2O[C@H](COP(=O)([O-])OP(=O)([O-])OC[C@H]3O[C@@H](N4C=NC5=C4N=CN=C5N)[C@H](O)[C@@H]3O)[C@@H](O)[C@H]2O)=C1

The same reaction in each source database:
- BiGG OCDMAT8 (Octadecanoyl acyl carrier proteinmalonyl CoA C acyltransferase): Nicotinamide adenine dinucleotide + Octadecanoyl acyl carrier protein = H+ + Nicotinamide adenine dinucleotide - reduced + Trans Octadec 2 enoyl acyl carrier protein
